MNXR168917: reaction in the MetaNetX namespace

Reaction: epitestosterone + H(+) + NADPH = 5beta-dihydroepitestosterone + NADP(+)
Mass and charge balanced.
Compounds:
- epitestosterone (MNXM1363893; chebi:42534), C19H28O2, charge 0, SMILES C[C@]12CC[C@H]3[C@@H](CCC4=CC(=O)CC[C@@]43C)[C@@H]1CC[C@H]2O
- H(+) (MNXM1; mnx:PROTON), H, charge 1, SMILES [H+]
- NADPH (MNXM738702; chebi:57783), C21H26N7O17P3, charge -4, SMILES NC(=O)C1=CN([C@@H]2O[C@H](COP(=O)([O-])OP(=O)([O-])OC[C@H]3O[C@@H](N4C=NC5=C4N=CN=C5N)[C@H](OP(=O)([O-])[O-])[C@@H]3O)[C@@H](O)[C@H]2O)C=CC1
- 5beta-dihydroepitestosterone (MNXM151437; chebi:86377), C19H30O2, charge 0, SMILES C[C@]12CCC(=O)C[C@H]1CC[C@@H]1[C@@H]2CC[C@]2(C)[C@H](O)CC[C@@H]12
- NADP(+) (MNXM5; chebi:58349), C21H25N7O17P3, charge -3, SMILES NC(=O)C1=CC=C[N+]([C@@H]2O[C@H](COP(=O)([O-])OP(=O)([O-])OC[C@H]3O[C@@H](N4C=NC5=C4N=CN=C5N)[C@H](OP(=O)([O-])[O-])[C@@H]3O)[C@@H](O)[C@H]2O)=C1

The same reaction in each source database:
- Rhea 46652: epitestosterone + NADPH + H(+) = 5beta-dihydroepitestosterone + NADP(+)
